A compound

Properties
  Formula: C8H8Cl2O2
  Exact mass: 205.9901
  Mol weight: 207.0539

Classification
  Pesticides > Obsolete pesticides > Fungicides > Others

Name of this compound: Chloroneb
KEGG compound C11252

Cross-references
  CAS: 2675-77-6
  PubChem: 13429
  ChEBI: 3628
  NIKKAJI: J3.036H
